Regulated entity: Av/b6 integrin
Type: complex
Organism: Homo sapiens
Identifier: SIGNOR-C179
Members: ITGAV, ITGB6

Curated causal relations that act on it:
ECM (stimulus) up-regulates Av/b6 integrin (complex).
  Evidence (PMID 30889378; Homo sapiens): Upon binding to the extracellular matrix (ECM), the integrins organize the cytoskeleton and activate intracellular signaling, regulating complex cellular behaviors, including survival, proliferation, migration, and various cell fate transitions

FN1 (Fibronectin) up-regulates Av/b6 integrin (complex) by binding.
  Evidence (PMID 1532572; Homo sapiens): Integrin alpha v beta 6 binds to fibronectin, but not to vitronectin or collagen i. cell adhesion assays show that fg-2 cell attachment to fibronectin is only partially inhibited by anti-beta 1 integrin antibodies, implying that other fibronectin receptors may be involved.

Kindlin (protein family: FERMT3, FERMT2, FERMT1) up-regulates the activity of Av/b6 integrin (complex) by binding.
  Evidence (PMID 29544897; Homo sapiens): Kindlins bind with β-integrin cytoplasmic tails and execute broad biological functions including directed cell migration, proliferation, differentiation and survival.

TGFB1 (Transforming growth factor beta-1 proprotein) up-regulates the activity of Av/b6 integrin (complex) by binding.
  Evidence (PMID 21900405; Homo sapiens): The LAPs of TGF-β1 and TGF-β3 contain RGD sequences near the carboxyl termini. The TGF-β1 form of LAP (LAP1) binds the RGD-binding integrins αvβ1, αvβ3, αvβ5, αvβ6, αvβ8, and α8β1, and LAP3 binds αvβ6 and αvβ8

TGFB3 (Transforming growth factor beta-3 proprotein) up-regulates the activity of Av/b6 integrin (complex) by binding.
  Evidence (PMID 25793576; Homo sapiens): Integrin αvβ6 is an epithelial-specific integrin that is a receptor for fibronectin (FN), vitronectin (VN), TNC, and the latency-associated peptide (LAP) of transforming growth factor (TGF)-β.
  Evidence (PMID 21900405; Homo sapiens): The LAPs of TGF-β1 and TGF-β3 contain RGD sequences near the carboxyl termini. The TGF-β1 form of LAP (LAP1) binds the RGD-binding integrins αvβ1, αvβ3, αvβ5, αvβ6, αvβ8, and α8β1, and LAP3 binds αvβ6 and αvβ8

TLN1 (Talin-1) up-regulates the activity of Av/b6 integrin (complex) by binding.
  Evidence (PMID 19118207; Mus musculus, blood platelet): Over the past 10 years, the binding of talin to the cytoplasmic tail of integrin-β subunits has been established to have a key role in integrin activation. Binding of the phosphotyrosinebinding (PTB)-domain-like subdomain of the protein 4.1, ezrin, radixin, moesin (FERM) domain of talin to the conserved WxxxNP(I/L)Y motif of the β-integrin tail permits additional weaker interactions between talin and the membrane-proximal region of the tail that trigger integrin activation, probably through the disruption of inhibitory interactions between α- and β-subunit cytoplasmic tails.

TNC (Tenascin) up-regulates the activity of Av/b6 integrin (complex) by binding.
  Evidence (PMID 25793576; Homo sapiens, epithelial cell line): Integrin αvβ6 is an epithelial-specific integrin that is a receptor for fibronectin (FN), vitronectin (VN), TNC, and the latency-associated peptide (LAP) of transforming growth factor (TGF)-β.

VTN (Vitronectin) up-regulates the activity of Av/b6 integrin (complex) by binding.
  Evidence (PMID 25793576; Homo sapiens, epithelial cell line): Integrin αvβ6 is an epithelial-specific integrin that is a receptor for fibronectin (FN), vitronectin (VN), TNC, and the latency-associated peptide (LAP) of transforming growth factor (TGF)-β.

DOK1 (Docking protein 1) down-regulates the activity of Av/b6 integrin (complex) by binding.
  Evidence (PMID 19118207; Homo sapiens): Integrins also bind to many PTBdomain-containing proteins (Calderwood et al., 2003) – including Dok1 and integrincytoplasmic-domain-associated protein 1 (ICAP1) – and these can compete with talin for binding to integrin and so can impair activation

ITGB1BP1 (Integrin beta-1-binding protein 1) down-regulates the activity of Av/b6 integrin (complex) by binding.
  Evidence (PMID 19118207; Homo sapiens): Integrins also bind to many PTBdomain-containing proteins (Calderwood et al., 2003) – including Dok1 and integrincytoplasmic-domain-associated protein 1 (ICAP1) – and these can compete with talin for binding to integrin and so can impair activation

ITGAV (Integrin alpha-V) is a component of Av/b6 integrin (complex).
  Evidence (PMID 16988024): Integrins are one of the major families of cell adhesion receptors (Humphries, 2000; Hynes, 2002). All integrins are non-covalently-linked, heterodimeric molecules containing an α and a β subunit. Both subunits are type I transmembrane proteins, containing large extracellular domains and mostly short cytoplasmic domains (Springer and Wang, 2004; Arnaout et al., 2005). Mammalian genomes contain 18 α subunit and 8 β subunit genes, and to date 24 different α,β combinations have been identified at the protein level. Although some subunits only appear in a single heterodimer, twelve integrins contain the β1 subunit, and five contain αV.

ITGB6 (Integrin beta-6) is a component of Av/b6 integrin (complex).
  Evidence (PMID 16988024): Integrins are one of the major families of cell adhesion receptors (Humphries, 2000; Hynes, 2002). All integrins are non-covalently-linked, heterodimeric molecules containing an α and a β subunit. Both subunits are type I transmembrane proteins, containing large extracellular domains and mostly short cytoplasmic domains (Springer and Wang, 2004; Arnaout et al., 2005). Mammalian genomes contain 18 α subunit and 8 β subunit genes, and to date 24 different α,β combinations have been identified at the protein level. Although some subunits only appear in a single heterodimer, twelve integrins contain the β1 subunit, and five contain αV.